RPS24A (SGD:S000000876)
GO-CAM causal activity model. Organism: Saccharomyces cerevisiae S288C.

Annotated activities:
- RPS24A acts in cytoplasmic translation [PMID 9559554]
- RPS24A acts in maturation of SSU-rRNA from tricistronic rRNA transcript (SSU-rRNA, 5.8S rRNA, LSU-rRNA) [PMID 16246728]
- RPS24A has structural constituent of ribosome [PMID 9559554]
Other statements:
- RPS24A (located in mitochondrion) [PMID 14576278]
- RPS24A (part of cytosolic small ribosomal subunit) [PMID 9559554]